MNXR199582: reaction in the MetaNetX namespace

Reaction: diphosphate + a D-valyl-[valyl-carrier protein] + AMP = a holo-[valyl-carrier protein] + L-valine + ATP
Mass and charge balanced.
Compounds:
- diphosphate (MNXM11; chebi:33019), HO7P2, charge -3, SMILES [H]OP(=O)([O-])OP(=O)([O-])[O-]
- a D-valyl-[valyl-carrier protein] (MNXM1562846; metacycM:D-Val-Valyl-Carrier-Proteins), C19H35N4O9PS*2, charge 0, SMILES [*]N[C@@H](COP(=O)([O-])OCC(C)(C)[C@@H](O)C(=O)NCCC(=O)NCCSC(=O)[C@H]([NH3+])C(C)C)C([*])=O
- AMP (MNXM728294; chebi:456215), C10H12N5O7P, charge -2, SMILES NC1=NC=NC2=C1N=CN2[C@@H]1O[C@H](COP(=O)([O-])[O-])[C@@H](O)[C@H]1O
- a holo-[valyl-carrier protein] (MNXM1562917; metacycM:Holo-Valyl-Carrier-Proteins), C14H25N3O8PS*2, charge -1, SMILES [*]N[C@@H](COP(=O)([O-])OCC(C)(C)[C@@H](O)C(=O)NCCC(=O)NCCS)C([*])=O
- L-valine (MNXM199; chebi:57762), C5H11NO2, charge 0, SMILES CC(C)[C@H]([NH3+])C(=O)[O-]
- ATP (MNXM3; chebi:30616), C10H12N5O13P3, charge -4, SMILES NC1=NC=NC2=C1N=CN2[C@@H]1O[C@H](COP(=O)([O-])OP(=O)([O-])OP(=O)([O-])[O-])[C@@H](O)[C@H]1O
EC numbers: 6.2.1

The same reaction in each source database:
- MetaCyc RXN-22846: a holo-[valyl-carrier protein] + L-valine + ATP => a D-valyl-[valyl-carrier protein] + AMP + diphosphate
